Relations of Homo sapiens RAMP3 in Comparative Toxicogenomics Database, through Pathway Commons
Pathway Commons computed the links between genes from records about chemicals. Many just mean that two genes share a chemical or a treatment in the cited papers.

RAMP3 is affected by 2-palmitoylglycerol [PMID 37199045]; amphotericin B [PMID 28534445]; benzo[a]pyrene [PMID 27901495]; bisphenol A [PMID 31601247]; endocannabinoid [PMID 30102254]; valproic acid [PMID 29154799].
RAMP3 is in a complex with CALCA.